EC 3.5.1.7: ureidosuccinase (BRENDA)
Reaction: N-carbamoyl-L-aspartate + H2O = L-aspartate + CO2 + NH3
Class: Hydrolases > Acting on carbon-nitrogen bonds, other than peptide bonds > In linear amides
KEGG pathways: Alanine, aspartate and glutamate metabolism

Lieberman, I.; Kornberg, A. Enzymatic synthesis and breakdown of a pyrimidine, orotic acid. III. ureidosuccinase (1955), J. Biol. Chem., 212, 909-920.
Organisms: Faecalicatena orotica
Natural substrates and products: L-ureidosuccinic acid + H2O -> ? (only the L-isomer is attacked, the D form is completely inactive); L-carboxymethylhydantoin is no substrate
Substrates and products: carbamoylglutamate + H2O -> ? (small amount of activity found); L-carboxymethylhydantoin + H2O -> CO2 + ? (inert substrate); L-ureidosuccinic acid + H2O -> L-aspartic acid + CO2 + NH3 (only the L-isomer was attacked, the D form is completely inactive)
Metals and ions: Cu2+; Fe2+; Mn2+ (absolute requirement)
Activators (+): cysteine; glutathione (effect less than half that of cysteine); sulfhydryl compound
Inhibitors (-): Sodium thioglycolate
Specific activity: 7.4 µmol/min/mg
pH optimum: 7.8-8.5
pH range: 5.1-9.6
Storage: 0°C stable for at least 10 days if kept in vacuo, loses activity rapidly when exposed to air either at 0°C or -16°C